Text mining of the figure suggests these Homo sapiens genes: RPS27A, SFPQ, UBC, MYOG, SSR1, MED1, RPS16, BNIP3L, TOP2B, RPS3A, CSNK2B, MME, UGT2B4, RAP2B, USP25, PRSS3, USP4, RPL5, HSPH1, RPS6, EIF3A, HSP90AA1, EIF4E, PTGES3, PABPC1, UBE2V1, HSPA4, GTF2B, PRDX2, TAF1, TRAF4
Text mining of the figure suggests these Mus musculus genes: Rps27a, Sfpq, Myog, Ssr1, Med1, Rps16, Bnip3l, Top2b, Csnk2b, Mme, Rap2b, Usp25, Prss3, Usp4, Rpl5, Hsph1, Rps6, Eif3a, Hsp90aa1, Eif4e, Ptges3, Pabpc1, Ube2v1, Hspa4, Gtf2b, Prdx2, Taf1, Traf4

Caption: Ingenuity Pathway Analysis (IPA) of genes differentially expressed in ECb vs. ECe. Genes that were differentially expressed in ECb vs. ECe were imported into IPA software, which revealed the involvement of several networks pertinent to ECb. Network (A) pertains to endocrine development and function, lipid metabolism. Network (B) is associated with cancer and contains two heat shock protein modules. Red color denotes up-regulation in LRECb and green color denotes down-regulation in LRECb relative to control cells. The IPA legend is shown in Figure in Appendix.
Paper: Comparison of the Transcriptomes of Long-Term Label Retaining-Cells and Control Cells Microdissected from Mammary Epithelium: An Initial Study to Characterize Potential Stem/Progenitor Cells. Ratan K. Choudhary, et al. Front Oncol. 2013;3:21. PMC3573348, F5
Pathway figure: Ingenuity Pathway Analysis (IPA) of genes differentially expressed in ECb vs
